Curated chemical-gene interactions, Comparative Toxicogenomics Database (part 4 of 10)
Organism: Homo sapiens

- [the compound co-treated with 4-(5-benzo(1,3)dioxol-5-yl-4-pyridin-2-yl-1H-imidazol-2-yl)benzamide co-treated with EGF protein co-treated with FGF2 protein] results in increased expression of VCAM1 mRNA (PMID 34480604)
- [the compound co-treated with 4-(5-benzo(1,3)dioxol-5-yl-4-pyridin-2-yl-1H-imidazol-2-yl)benzamide co-treated with EGF protein co-treated with FGF2 protein] results in increased expression of VGLL1 mRNA (PMID 34480604)
- [the compound co-treated with 4-(5-benzo(1,3)dioxol-5-yl-4-pyridin-2-yl-1H-imidazol-2-yl)benzamide co-treated with EGF protein co-treated with FGF2 protein] results in increased expression of VTN mRNA (PMID 34480604)
- [the compound co-treated with 4-(5-benzo(1,3)dioxol-5-yl-4-pyridin-2-yl-1H-imidazol-2-yl)benzamide co-treated with EGF protein co-treated with FGF2 protein] results in increased expression of ZFAND2A mRNA (PMID 34480604)
- [the compound co-treated with 4-(5-benzo(1,3)dioxol-5-yl-4-pyridin-2-yl-1H-imidazol-2-yl)benzamide co-treated with FGF2 protein] results in increased expression of EHD1 protein (PMID 37664457)
- [the compound co-treated with 4-(5-benzo(1,3)dioxol-5-yl-4-pyridin-2-yl-1H-imidazol-2-yl)benzamide co-treated with FGF2 protein] results in decreased expression of EHD4 protein (PMID 37664457)
- [the compound co-treated with 4-(5-benzo(1,3)dioxol-5-yl-4-pyridin-2-yl-1H-imidazol-2-yl)benzamide co-treated with FGF2 protein] results in decreased expression of EHMT2 protein (PMID 37664457)
- [the compound co-treated with 4-(5-benzo(1,3)dioxol-5-yl-4-pyridin-2-yl-1H-imidazol-2-yl)benzamide co-treated with FGF2 protein] results in decreased expression of EIF2A protein (PMID 37664457)
- [the compound co-treated with 4-(5-benzo(1,3)dioxol-5-yl-4-pyridin-2-yl-1H-imidazol-2-yl)benzamide co-treated with FGF2 protein] results in increased expression of EIF2B1 protein (PMID 37664457)
- [the compound co-treated with 4-(5-benzo(1,3)dioxol-5-yl-4-pyridin-2-yl-1H-imidazol-2-yl)benzamide co-treated with FGF2 protein] results in decreased expression of EIF2S1 protein (PMID 37664457)
- [the compound co-treated with 4-(5-benzo(1,3)dioxol-5-yl-4-pyridin-2-yl-1H-imidazol-2-yl)benzamide co-treated with FGF2 protein] results in decreased expression of EIF2S2 protein (PMID 37664457)
- [the compound co-treated with 4-(5-benzo(1,3)dioxol-5-yl-4-pyridin-2-yl-1H-imidazol-2-yl)benzamide co-treated with FGF2 protein] results in decreased expression of EIF3A protein (PMID 37664457)
- [the compound co-treated with 4-(5-benzo(1,3)dioxol-5-yl-4-pyridin-2-yl-1H-imidazol-2-yl)benzamide co-treated with FGF2 protein] results in decreased expression of EIF3B protein (PMID 37664457)
- [the compound co-treated with 4-(5-benzo(1,3)dioxol-5-yl-4-pyridin-2-yl-1H-imidazol-2-yl)benzamide co-treated with FGF2 protein] results in decreased expression of EIF3D protein (PMID 37664457)
- [the compound co-treated with 4-(5-benzo(1,3)dioxol-5-yl-4-pyridin-2-yl-1H-imidazol-2-yl)benzamide co-treated with FGF2 protein] results in decreased expression of EIF3E protein (PMID 37664457)
- [the compound co-treated with 4-(5-benzo(1,3)dioxol-5-yl-4-pyridin-2-yl-1H-imidazol-2-yl)benzamide co-treated with FGF2 protein] results in decreased expression of EIF3F protein (PMID 37664457)
- [the compound co-treated with 4-(5-benzo(1,3)dioxol-5-yl-4-pyridin-2-yl-1H-imidazol-2-yl)benzamide co-treated with FGF2 protein] results in decreased expression of EIF3G protein (PMID 37664457)
- [the compound co-treated with 4-(5-benzo(1,3)dioxol-5-yl-4-pyridin-2-yl-1H-imidazol-2-yl)benzamide co-treated with FGF2 protein] results in decreased expression of EIF3H protein (PMID 37664457)
- [the compound co-treated with 4-(5-benzo(1,3)dioxol-5-yl-4-pyridin-2-yl-1H-imidazol-2-yl)benzamide co-treated with FGF2 protein] results in decreased expression of EIF3I protein (PMID 37664457)
- [the compound co-treated with 4-(5-benzo(1,3)dioxol-5-yl-4-pyridin-2-yl-1H-imidazol-2-yl)benzamide co-treated with FGF2 protein] results in decreased expression of EIF3K protein (PMID 37664457)
- [the compound co-treated with 4-(5-benzo(1,3)dioxol-5-yl-4-pyridin-2-yl-1H-imidazol-2-yl)benzamide co-treated with FGF2 protein] results in decreased expression of EIF3L protein (PMID 37664457)
- [the compound co-treated with 4-(5-benzo(1,3)dioxol-5-yl-4-pyridin-2-yl-1H-imidazol-2-yl)benzamide co-treated with FGF2 protein] results in decreased expression of EIF3M protein (PMID 37664457)
- [the compound co-treated with 4-(5-benzo(1,3)dioxol-5-yl-4-pyridin-2-yl-1H-imidazol-2-yl)benzamide co-treated with FGF2 protein] results in decreased expression of EIF4A1 protein (PMID 37664457)
- [the compound co-treated with 4-(5-benzo(1,3)dioxol-5-yl-4-pyridin-2-yl-1H-imidazol-2-yl)benzamide co-treated with FGF2 protein] results in decreased expression of EIF4B protein (PMID 37664457)
- [the compound co-treated with 4-(5-benzo(1,3)dioxol-5-yl-4-pyridin-2-yl-1H-imidazol-2-yl)benzamide co-treated with FGF2 protein] results in decreased expression of EIF4H protein (PMID 37664457)
- [the compound co-treated with 4-(5-benzo(1,3)dioxol-5-yl-4-pyridin-2-yl-1H-imidazol-2-yl)benzamide co-treated with FGF2 protein] results in decreased expression of EIF5B protein (PMID 37664457)
- [the compound co-treated with 4-(5-benzo(1,3)dioxol-5-yl-4-pyridin-2-yl-1H-imidazol-2-yl)benzamide co-treated with FGF2 protein] results in decreased expression of ELAC2 protein (PMID 37664457)
- [the compound co-treated with 4-(5-benzo(1,3)dioxol-5-yl-4-pyridin-2-yl-1H-imidazol-2-yl)benzamide co-treated with FGF2 protein] results in increased expression of ELAVL1 protein (PMID 37664457)
- [the compound co-treated with 4-(5-benzo(1,3)dioxol-5-yl-4-pyridin-2-yl-1H-imidazol-2-yl)benzamide co-treated with FGF2 protein] results in decreased expression of EMC1 protein (PMID 37664457)
- [the compound co-treated with 4-(5-benzo(1,3)dioxol-5-yl-4-pyridin-2-yl-1H-imidazol-2-yl)benzamide co-treated with FGF2 protein] results in decreased expression of EMD protein (PMID 37664457)
- [the compound co-treated with 4-(5-benzo(1,3)dioxol-5-yl-4-pyridin-2-yl-1H-imidazol-2-yl)benzamide co-treated with FGF2 protein] results in decreased expression of EMG1 protein (PMID 37664457)
- [the compound co-treated with 4-(5-benzo(1,3)dioxol-5-yl-4-pyridin-2-yl-1H-imidazol-2-yl)benzamide co-treated with FGF2 protein] results in decreased expression of ENO1 protein (PMID 37664457)
- [the compound co-treated with 4-(5-benzo(1,3)dioxol-5-yl-4-pyridin-2-yl-1H-imidazol-2-yl)benzamide co-treated with FGF2 protein] results in increased expression of EPB41 protein (PMID 37664457)
- [the compound co-treated with 4-(5-benzo(1,3)dioxol-5-yl-4-pyridin-2-yl-1H-imidazol-2-yl)benzamide co-treated with FGF2 protein] results in decreased expression of EPB41L2 protein (PMID 37664457)
- [the compound co-treated with 4-(5-benzo(1,3)dioxol-5-yl-4-pyridin-2-yl-1H-imidazol-2-yl)benzamide co-treated with FGF2 protein] results in decreased expression of EPCAM protein (PMID 37664457)
- [the compound co-treated with 4-(5-benzo(1,3)dioxol-5-yl-4-pyridin-2-yl-1H-imidazol-2-yl)benzamide co-treated with FGF2 protein] results in decreased expression of EPHX1 protein (PMID 37664457)
- [the compound co-treated with 4-(5-benzo(1,3)dioxol-5-yl-4-pyridin-2-yl-1H-imidazol-2-yl)benzamide co-treated with FGF2 protein] results in decreased expression of EPM2AIP1 protein (PMID 37664457)
- [the compound co-treated with 4-(5-benzo(1,3)dioxol-5-yl-4-pyridin-2-yl-1H-imidazol-2-yl)benzamide co-treated with FGF2 protein] results in decreased expression of EPPK1 protein (PMID 37664457)
- [the compound co-treated with 4-(5-benzo(1,3)dioxol-5-yl-4-pyridin-2-yl-1H-imidazol-2-yl)benzamide co-treated with FGF2 protein] results in decreased expression of EPRS1 protein (PMID 37664457)
- [the compound co-treated with 4-(5-benzo(1,3)dioxol-5-yl-4-pyridin-2-yl-1H-imidazol-2-yl)benzamide co-treated with FGF2 protein] results in increased expression of ERLIN2 protein (PMID 37664457)
- [the compound co-treated with 4-(5-benzo(1,3)dioxol-5-yl-4-pyridin-2-yl-1H-imidazol-2-yl)benzamide co-treated with FGF2 protein] results in decreased expression of ERP29 protein (PMID 37664457)
- [the compound co-treated with 4-(5-benzo(1,3)dioxol-5-yl-4-pyridin-2-yl-1H-imidazol-2-yl)benzamide co-treated with FGF2 protein] results in increased expression of ESD protein (PMID 37664457)
- [the compound co-treated with 4-(5-benzo(1,3)dioxol-5-yl-4-pyridin-2-yl-1H-imidazol-2-yl)benzamide co-treated with FGF2 protein] results in decreased expression of ESRP1 protein (PMID 37664457)
- [the compound co-treated with 4-(5-benzo(1,3)dioxol-5-yl-4-pyridin-2-yl-1H-imidazol-2-yl)benzamide co-treated with FGF2 protein] results in decreased expression of ETF1 protein (PMID 37664457)
- [the compound co-treated with 4-(5-benzo(1,3)dioxol-5-yl-4-pyridin-2-yl-1H-imidazol-2-yl)benzamide co-treated with FGF2 protein] results in increased expression of ETFA protein (PMID 37664457)
- [the compound co-treated with 4-(5-benzo(1,3)dioxol-5-yl-4-pyridin-2-yl-1H-imidazol-2-yl)benzamide co-treated with FGF2 protein] results in increased expression of EXOC4 protein (PMID 37664457)
- [the compound co-treated with 4-(5-benzo(1,3)dioxol-5-yl-4-pyridin-2-yl-1H-imidazol-2-yl)benzamide co-treated with FGF2 protein] results in decreased expression of EXOSC5 protein (PMID 37664457)
- [the compound co-treated with 4-(5-benzo(1,3)dioxol-5-yl-4-pyridin-2-yl-1H-imidazol-2-yl)benzamide co-treated with FGF2 protein] results in increased expression of EXOSC8 protein (PMID 37664457)
- [the compound co-treated with 4-(5-benzo(1,3)dioxol-5-yl-4-pyridin-2-yl-1H-imidazol-2-yl)benzamide co-treated with FGF2 protein] results in decreased expression of EXOSC9 protein (PMID 37664457)
- [the compound co-treated with 4-(5-benzo(1,3)dioxol-5-yl-4-pyridin-2-yl-1H-imidazol-2-yl)benzamide co-treated with FGF2 protein] results in decreased expression of EZR protein (PMID 37664457)
- [the compound co-treated with 4-(5-benzo(1,3)dioxol-5-yl-4-pyridin-2-yl-1H-imidazol-2-yl)benzamide co-treated with FGF2 protein] results in decreased expression of F11R protein (PMID 37664457)
- [the compound co-treated with 4-(5-benzo(1,3)dioxol-5-yl-4-pyridin-2-yl-1H-imidazol-2-yl)benzamide co-treated with FGF2 protein] results in increased expression of FABP7 protein (PMID 37664457)
- [the compound co-treated with 4-(5-benzo(1,3)dioxol-5-yl-4-pyridin-2-yl-1H-imidazol-2-yl)benzamide co-treated with FGF2 protein] results in decreased expression of FADS2 protein (PMID 37664457)
- [the compound co-treated with 4-(5-benzo(1,3)dioxol-5-yl-4-pyridin-2-yl-1H-imidazol-2-yl)benzamide co-treated with FGF2 protein] results in increased expression of FAF2 protein (PMID 37664457)
- [the compound co-treated with 4-(5-benzo(1,3)dioxol-5-yl-4-pyridin-2-yl-1H-imidazol-2-yl)benzamide co-treated with FGF2 protein] results in decreased expression of FAM3C protein (PMID 37664457)
- [the compound co-treated with 4-(5-benzo(1,3)dioxol-5-yl-4-pyridin-2-yl-1H-imidazol-2-yl)benzamide co-treated with FGF2 protein] results in increased expression of FAM98B protein (PMID 37664457)
- [the compound co-treated with 4-(5-benzo(1,3)dioxol-5-yl-4-pyridin-2-yl-1H-imidazol-2-yl)benzamide co-treated with FGF2 protein] results in decreased expression of FAR1 protein (PMID 37664457)
- [the compound co-treated with 4-(5-benzo(1,3)dioxol-5-yl-4-pyridin-2-yl-1H-imidazol-2-yl)benzamide co-treated with FGF2 protein] results in increased expression of FARP1 protein (PMID 37664457)
- [the compound co-treated with 4-(5-benzo(1,3)dioxol-5-yl-4-pyridin-2-yl-1H-imidazol-2-yl)benzamide co-treated with FGF2 protein] results in decreased expression of FASN protein (PMID 37664457)
- [the compound co-treated with 4-(5-benzo(1,3)dioxol-5-yl-4-pyridin-2-yl-1H-imidazol-2-yl)benzamide co-treated with FGF2 protein] results in decreased expression of FAU protein (PMID 37664457)
- [the compound co-treated with 4-(5-benzo(1,3)dioxol-5-yl-4-pyridin-2-yl-1H-imidazol-2-yl)benzamide co-treated with FGF2 protein] results in decreased expression of FBL protein (PMID 37664457)
- [the compound co-treated with 4-(5-benzo(1,3)dioxol-5-yl-4-pyridin-2-yl-1H-imidazol-2-yl)benzamide co-treated with FGF2 protein] results in decreased expression of FBLIM1 protein (PMID 37664457)
- [the compound co-treated with 4-(5-benzo(1,3)dioxol-5-yl-4-pyridin-2-yl-1H-imidazol-2-yl)benzamide co-treated with FGF2 protein] results in increased expression of FBN1 protein (PMID 37664457)
- [the compound co-treated with 4-(5-benzo(1,3)dioxol-5-yl-4-pyridin-2-yl-1H-imidazol-2-yl)benzamide co-treated with FGF2 protein] results in increased expression of FBN2 protein (PMID 37664457)
- [the compound co-treated with 4-(5-benzo(1,3)dioxol-5-yl-4-pyridin-2-yl-1H-imidazol-2-yl)benzamide co-treated with FGF2 protein] results in decreased expression of FDFT1 protein (PMID 37664457)
- [the compound co-treated with 4-(5-benzo(1,3)dioxol-5-yl-4-pyridin-2-yl-1H-imidazol-2-yl)benzamide co-treated with FGF2 protein] results in increased expression of FDPS protein (PMID 37664457)
- [the compound co-treated with 4-(5-benzo(1,3)dioxol-5-yl-4-pyridin-2-yl-1H-imidazol-2-yl)benzamide co-treated with FGF2 protein] results in increased expression of FDXR protein (PMID 37664457)
- [FGF2 protein co-treated with 4-(5-benzo(1,3)dioxol-5-yl-4-pyridin-2-yl-1H-imidazol-2-yl)benzamide co-treated with the compound] results in increased expression of GAD1 mRNA (PMID 32733202)
- [FGF2 protein co-treated with 4-(5-benzo(1,3)dioxol-5-yl-4-pyridin-2-yl-1H-imidazol-2-yl)benzamide co-treated with the compound] results in increased expression of MAP2 mRNA (PMID 32733202)
- [FGF2 protein co-treated with 4-(5-benzo(1,3)dioxol-5-yl-4-pyridin-2-yl-1H-imidazol-2-yl)benzamide co-treated with the compound] results in increased expression of MAP2 protein (PMID 32733202)
- [FGF2 protein co-treated with 4-(5-benzo(1,3)dioxol-5-yl-4-pyridin-2-yl-1H-imidazol-2-yl)benzamide co-treated with the compound] results in increased expression of PAX6 mRNA (PMID 32733202)
- [FGF2 protein co-treated with 4-(5-benzo(1,3)dioxol-5-yl-4-pyridin-2-yl-1H-imidazol-2-yl)benzamide co-treated with the compound] results in increased expression of PAX6 protein (PMID 32733202)
- [FGF2 protein co-treated with 4-(5-benzo(1,3)dioxol-5-yl-4-pyridin-2-yl-1H-imidazol-2-yl)benzamide co-treated with the compound] results in increased expression of SLC17A7 mRNA (PMID 32733202)
- [the compound co-treated with 4-(5-benzo(1,3)dioxol-5-yl-4-pyridin-2-yl-1H-imidazol-2-yl)benzamide co-treated with FGF2 protein] results in decreased expression of FGF2 protein (PMID 37664457)
- [the compound co-treated with 4-(5-benzo(1,3)dioxol-5-yl-4-pyridin-2-yl-1H-imidazol-2-yl)benzamide co-treated with FGF2 protein] results in decreased expression of FKBP4 protein (PMID 37664457)
- [the compound co-treated with 4-(5-benzo(1,3)dioxol-5-yl-4-pyridin-2-yl-1H-imidazol-2-yl)benzamide co-treated with FGF2 protein] results in decreased expression of FKBP8 protein (PMID 37664457)
- [the compound co-treated with 4-(5-benzo(1,3)dioxol-5-yl-4-pyridin-2-yl-1H-imidazol-2-yl)benzamide co-treated with FGF2 protein] results in decreased expression of FLNA protein (PMID 37664457)
- [the compound co-treated with 4-(5-benzo(1,3)dioxol-5-yl-4-pyridin-2-yl-1H-imidazol-2-yl)benzamide co-treated with FGF2 protein] results in decreased expression of FLNB protein (PMID 37664457)
- [the compound co-treated with 4-(5-benzo(1,3)dioxol-5-yl-4-pyridin-2-yl-1H-imidazol-2-yl)benzamide co-treated with FGF2 protein] results in decreased expression of FLNC protein (PMID 37664457)
- [the compound co-treated with 4-(5-benzo(1,3)dioxol-5-yl-4-pyridin-2-yl-1H-imidazol-2-yl)benzamide co-treated with FGF2 protein] results in decreased expression of FTSJ3 protein (PMID 37664457)
- [the compound co-treated with 4-(5-benzo(1,3)dioxol-5-yl-4-pyridin-2-yl-1H-imidazol-2-yl)benzamide co-treated with FGF2 protein] results in decreased expression of FXR1 protein (PMID 37664457)
- [the compound co-treated with 4-(5-benzo(1,3)dioxol-5-yl-4-pyridin-2-yl-1H-imidazol-2-yl)benzamide co-treated with FGF2 protein] results in decreased expression of G3BP1 protein (PMID 37664457)
- [the compound co-treated with 4-(5-benzo(1,3)dioxol-5-yl-4-pyridin-2-yl-1H-imidazol-2-yl)benzamide co-treated with FGF2 protein] results in decreased expression of G3BP2 protein (PMID 37664457)
- [the compound co-treated with 4-(5-benzo(1,3)dioxol-5-yl-4-pyridin-2-yl-1H-imidazol-2-yl)benzamide co-treated with FGF2 protein] results in decreased expression of GALNT7 protein (PMID 37664457)
- [the compound co-treated with 4-(5-benzo(1,3)dioxol-5-yl-4-pyridin-2-yl-1H-imidazol-2-yl)benzamide co-treated with FGF2 protein] results in decreased expression of GAR1 protein (PMID 37664457)
- [the compound co-treated with 4-(5-benzo(1,3)dioxol-5-yl-4-pyridin-2-yl-1H-imidazol-2-yl)benzamide co-treated with FGF2 protein] results in decreased expression of GARS1 protein (PMID 37664457)
- [the compound co-treated with 4-(5-benzo(1,3)dioxol-5-yl-4-pyridin-2-yl-1H-imidazol-2-yl)benzamide co-treated with FGF2 protein] results in decreased expression of GART protein (PMID 37664457)
- [the compound co-treated with 4-(5-benzo(1,3)dioxol-5-yl-4-pyridin-2-yl-1H-imidazol-2-yl)benzamide co-treated with FGF2 protein] results in decreased expression of GCN1 protein (PMID 37664457)
- [the compound co-treated with 4-(5-benzo(1,3)dioxol-5-yl-4-pyridin-2-yl-1H-imidazol-2-yl)benzamide co-treated with FGF2 protein] results in decreased expression of GFM1 protein (PMID 37664457)
- [the compound co-treated with 4-(5-benzo(1,3)dioxol-5-yl-4-pyridin-2-yl-1H-imidazol-2-yl)benzamide co-treated with FGF2 protein] results in decreased expression of GFPT1 protein (PMID 37664457)
- [the compound co-treated with 4-(5-benzo(1,3)dioxol-5-yl-4-pyridin-2-yl-1H-imidazol-2-yl)benzamide co-treated with FGF2 protein] results in decreased expression of GFUS protein (PMID 37664457)
- [the compound co-treated with 4-(5-benzo(1,3)dioxol-5-yl-4-pyridin-2-yl-1H-imidazol-2-yl)benzamide co-treated with FGF2 protein] results in decreased expression of GJA1 protein (PMID 37664457)
- [the compound co-treated with 4-(5-benzo(1,3)dioxol-5-yl-4-pyridin-2-yl-1H-imidazol-2-yl)benzamide co-treated with FGF2 protein] results in decreased expression of GLRX3 protein (PMID 37664457)
- [the compound co-treated with 4-(5-benzo(1,3)dioxol-5-yl-4-pyridin-2-yl-1H-imidazol-2-yl)benzamide co-treated with FGF2 protein] results in decreased expression of GLS protein (PMID 37664457)
- [the compound co-treated with 4-(5-benzo(1,3)dioxol-5-yl-4-pyridin-2-yl-1H-imidazol-2-yl)benzamide co-treated with FGF2 protein] results in decreased expression of GNL2 protein (PMID 37664457)
- [the compound co-treated with 4-(5-benzo(1,3)dioxol-5-yl-4-pyridin-2-yl-1H-imidazol-2-yl)benzamide co-treated with FGF2 protein] results in decreased expression of GNL3 protein (PMID 37664457)
- [the compound co-treated with 4-(5-benzo(1,3)dioxol-5-yl-4-pyridin-2-yl-1H-imidazol-2-yl)benzamide co-treated with FGF2 protein] results in decreased expression of GOLM1 protein (PMID 37664457)
- [the compound co-treated with 4-(5-benzo(1,3)dioxol-5-yl-4-pyridin-2-yl-1H-imidazol-2-yl)benzamide co-treated with FGF2 protein] results in decreased expression of GPC4 protein (PMID 37664457)
- [the compound co-treated with 4-(5-benzo(1,3)dioxol-5-yl-4-pyridin-2-yl-1H-imidazol-2-yl)benzamide co-treated with FGF2 protein] results in decreased expression of GPI protein (PMID 37664457)
- [the compound co-treated with 4-(5-benzo(1,3)dioxol-5-yl-4-pyridin-2-yl-1H-imidazol-2-yl)benzamide co-treated with FGF2 protein] results in decreased expression of GPX8 protein (PMID 37664457)
- [the compound co-treated with 4-(5-benzo(1,3)dioxol-5-yl-4-pyridin-2-yl-1H-imidazol-2-yl)benzamide co-treated with FGF2 protein] results in decreased expression of GRPEL1 protein (PMID 37664457)
- [the compound co-treated with 4-(5-benzo(1,3)dioxol-5-yl-4-pyridin-2-yl-1H-imidazol-2-yl)benzamide co-treated with FGF2 protein] results in decreased expression of GRSF1 protein (PMID 37664457)
- [the compound co-treated with 4-(5-benzo(1,3)dioxol-5-yl-4-pyridin-2-yl-1H-imidazol-2-yl)benzamide co-treated with FGF2 protein] results in decreased expression of GSTO1 protein (PMID 37664457)
- [the compound co-treated with 4-(5-benzo(1,3)dioxol-5-yl-4-pyridin-2-yl-1H-imidazol-2-yl)benzamide co-treated with FGF2 protein] results in decreased expression of GTPBP4 protein (PMID 37664457)
- [the compound co-treated with 4-(5-benzo(1,3)dioxol-5-yl-4-pyridin-2-yl-1H-imidazol-2-yl)benzamide co-treated with FGF2 protein] results in decreased expression of GULP1 protein (PMID 37664457)
- [the compound co-treated with 4-(5-benzo(1,3)dioxol-5-yl-4-pyridin-2-yl-1H-imidazol-2-yl)benzamide co-treated with FGF2 protein] results in decreased expression of H1-5 protein (PMID 37664457)
- [the compound co-treated with 4-(5-benzo(1,3)dioxol-5-yl-4-pyridin-2-yl-1H-imidazol-2-yl)benzamide co-treated with FGF2 protein] results in decreased expression of HCCS protein (PMID 37664457)
- [the compound co-treated with 4-(5-benzo(1,3)dioxol-5-yl-4-pyridin-2-yl-1H-imidazol-2-yl)benzamide co-treated with FGF2 protein] results in decreased expression of HDLBP protein (PMID 37664457)
- [the compound co-treated with 4-(5-benzo(1,3)dioxol-5-yl-4-pyridin-2-yl-1H-imidazol-2-yl)benzamide co-treated with FGF2 protein] results in decreased expression of HECTD1 protein (PMID 37664457)
- [the compound co-treated with 4-(5-benzo(1,3)dioxol-5-yl-4-pyridin-2-yl-1H-imidazol-2-yl)benzamide co-treated with FGF2 protein] results in decreased expression of HELLS protein (PMID 37664457)
- [the compound co-treated with 4-(5-benzo(1,3)dioxol-5-yl-4-pyridin-2-yl-1H-imidazol-2-yl)benzamide co-treated with FGF2 protein] results in decreased expression of HLA-C protein (PMID 37664457)
- [the compound co-treated with 4-(5-benzo(1,3)dioxol-5-yl-4-pyridin-2-yl-1H-imidazol-2-yl)benzamide co-treated with FGF2 protein] results in decreased expression of HM13 protein (PMID 37664457)
- [the compound co-treated with 4-(5-benzo(1,3)dioxol-5-yl-4-pyridin-2-yl-1H-imidazol-2-yl)benzamide co-treated with FGF2 protein] results in decreased expression of HMGA1 protein (PMID 37664457)
- [the compound co-treated with 4-(5-benzo(1,3)dioxol-5-yl-4-pyridin-2-yl-1H-imidazol-2-yl)benzamide co-treated with FGF2 protein] results in decreased expression of HNRNPAB protein (PMID 37664457)
- [the compound co-treated with 4-(5-benzo(1,3)dioxol-5-yl-4-pyridin-2-yl-1H-imidazol-2-yl)benzamide co-treated with FGF2 protein] results in decreased expression of HNRNPF protein (PMID 37664457)
- [the compound co-treated with 4-(5-benzo(1,3)dioxol-5-yl-4-pyridin-2-yl-1H-imidazol-2-yl)benzamide co-treated with FGF2 protein] results in decreased expression of HPRT1 protein (PMID 37664457)
- [the compound co-treated with 4-(5-benzo(1,3)dioxol-5-yl-4-pyridin-2-yl-1H-imidazol-2-yl)benzamide co-treated with FGF2 protein] results in decreased expression of HSD17B12 protein (PMID 37664457)
- [the compound co-treated with 4-(5-benzo(1,3)dioxol-5-yl-4-pyridin-2-yl-1H-imidazol-2-yl)benzamide co-treated with FGF2 protein] results in decreased expression of HSD17B4 protein (PMID 37664457)
- [the compound co-treated with 4-(5-benzo(1,3)dioxol-5-yl-4-pyridin-2-yl-1H-imidazol-2-yl)benzamide co-treated with FGF2 protein] results in decreased expression of HSPA2 protein (PMID 37664457)
- [the compound co-treated with 4-(5-benzo(1,3)dioxol-5-yl-4-pyridin-2-yl-1H-imidazol-2-yl)benzamide co-treated with FGF2 protein] results in decreased expression of HSPA4 protein (PMID 37664457)
- [the compound co-treated with 4-(5-benzo(1,3)dioxol-5-yl-4-pyridin-2-yl-1H-imidazol-2-yl)benzamide co-treated with FGF2 protein] results in decreased expression of HSPA5 protein (PMID 37664457)
- [the compound co-treated with 4-(5-benzo(1,3)dioxol-5-yl-4-pyridin-2-yl-1H-imidazol-2-yl)benzamide co-treated with FGF2 protein] results in decreased expression of HSPA8 protein (PMID 37664457)
- [the compound co-treated with 4-(5-benzo(1,3)dioxol-5-yl-4-pyridin-2-yl-1H-imidazol-2-yl)benzamide co-treated with FGF2 protein] results in decreased expression of HSPA9 protein (PMID 37664457)
- [the compound co-treated with 4-(5-benzo(1,3)dioxol-5-yl-4-pyridin-2-yl-1H-imidazol-2-yl)benzamide co-treated with FGF2 protein] results in decreased expression of HSPD1 protein (PMID 37664457)
- [the compound co-treated with 4-(5-benzo(1,3)dioxol-5-yl-4-pyridin-2-yl-1H-imidazol-2-yl)benzamide co-treated with FGF2 protein] results in decreased expression of HSPE1 protein (PMID 37664457)
- [the compound co-treated with 4-(5-benzo(1,3)dioxol-5-yl-4-pyridin-2-yl-1H-imidazol-2-yl)benzamide co-treated with FGF2 protein] results in decreased expression of HSPH1 protein (PMID 37664457)
- [the compound co-treated with 4-(5-benzo(1,3)dioxol-5-yl-4-pyridin-2-yl-1H-imidazol-2-yl)benzamide co-treated with FGF2 protein] results in decreased expression of IARS1 protein (PMID 37664457)
- [the compound co-treated with 4-(5-benzo(1,3)dioxol-5-yl-4-pyridin-2-yl-1H-imidazol-2-yl)benzamide co-treated with FGF2 protein] results in decreased expression of IDE protein (PMID 37664457)
- [the compound co-treated with 4-(5-benzo(1,3)dioxol-5-yl-4-pyridin-2-yl-1H-imidazol-2-yl)benzamide co-treated with FGF2 protein] results in decreased expression of IMPDH2 protein (PMID 37664457)
- [the compound co-treated with 4-(5-benzo(1,3)dioxol-5-yl-4-pyridin-2-yl-1H-imidazol-2-yl)benzamide co-treated with FGF2 protein] results in decreased expression of IPO4 protein (PMID 37664457)
- [the compound co-treated with 4-(5-benzo(1,3)dioxol-5-yl-4-pyridin-2-yl-1H-imidazol-2-yl)benzamide co-treated with FGF2 protein] results in decreased expression of IPO7 protein (PMID 37664457)
- [the compound co-treated with 4-(5-benzo(1,3)dioxol-5-yl-4-pyridin-2-yl-1H-imidazol-2-yl)benzamide co-treated with FGF2 protein] results in decreased expression of IQGAP1 protein (PMID 37664457)
- [the compound co-treated with 4-(5-benzo(1,3)dioxol-5-yl-4-pyridin-2-yl-1H-imidazol-2-yl)benzamide co-treated with FGF2 protein] results in decreased expression of IWS1 protein (PMID 37664457)
- [the compound co-treated with 4-(5-benzo(1,3)dioxol-5-yl-4-pyridin-2-yl-1H-imidazol-2-yl)benzamide co-treated with FGF2 protein] results in decreased expression of JUP protein (PMID 37664457)
- [the compound co-treated with 4-(5-benzo(1,3)dioxol-5-yl-4-pyridin-2-yl-1H-imidazol-2-yl)benzamide co-treated with FGF2 protein] results in decreased expression of KARS1 protein (PMID 37664457)
- [the compound co-treated with 4-(5-benzo(1,3)dioxol-5-yl-4-pyridin-2-yl-1H-imidazol-2-yl)benzamide co-treated with FGF2 protein] results in decreased expression of KIF11 protein (PMID 37664457)
- [the compound co-treated with 4-(5-benzo(1,3)dioxol-5-yl-4-pyridin-2-yl-1H-imidazol-2-yl)benzamide co-treated with FGF2 protein] results in decreased expression of KNOP1 protein (PMID 37664457)
- [the compound co-treated with 4-(5-benzo(1,3)dioxol-5-yl-4-pyridin-2-yl-1H-imidazol-2-yl)benzamide co-treated with FGF2 protein] results in decreased expression of KPNA2 protein (PMID 37664457)
- [the compound co-treated with 4-(5-benzo(1,3)dioxol-5-yl-4-pyridin-2-yl-1H-imidazol-2-yl)benzamide co-treated with FGF2 protein] results in decreased expression of L1TD1 protein (PMID 37664457)
- [the compound co-treated with 4-(5-benzo(1,3)dioxol-5-yl-4-pyridin-2-yl-1H-imidazol-2-yl)benzamide co-treated with FGF2 protein] results in decreased expression of LARS1 protein (PMID 37664457)
- [the compound co-treated with 4-(5-benzo(1,3)dioxol-5-yl-4-pyridin-2-yl-1H-imidazol-2-yl)benzamide co-treated with FGF2 protein] results in decreased expression of LAS1L protein (PMID 37664457)
- [the compound co-treated with 4-(5-benzo(1,3)dioxol-5-yl-4-pyridin-2-yl-1H-imidazol-2-yl)benzamide co-treated with FGF2 protein] results in decreased expression of LASP1 protein (PMID 37664457)
- [the compound co-treated with 4-(5-benzo(1,3)dioxol-5-yl-4-pyridin-2-yl-1H-imidazol-2-yl)benzamide co-treated with FGF2 protein] results in decreased expression of LIMA1 protein (PMID 37664457)

Compound: LDN 193189 (MeSH C554430)
